TMEM183BP (Homo sapiens): relations recorded in Comparative Toxicogenomics Database

TMEM183BP is affected by 2,2',4,4'-Tetrabromodiphenyl ether [PMID 31326446]; Lactic Acid [PMID 30851411]; chloropicrin [PMID 26352163]; decabromodiphenyl ether [PMID 31326446].